Organism: Citrobacter koseri (strain ATCC BAA-895 / CDC 4225-83 / SGSC4696)

Sub-pathway: D-ribulose 5-phosphate from D-glucose 6-phosphate (oxidative stage)
Step 2 of 3: 6-phosphogluconolactonase, gene pgl (CKO_02368), UniProt A8AJ27, EC 3.1.1.31
  6-phospho-D-glucono-1,5-lactone + H2O = 6-phospho-D-gluconate + H(+) [RHEA:12556]
  Function: Catalyzes the hydrolysis of 6-phosphogluconolactone to 6-phosphogluconate.
  Evidence for the pathway: by sequence model

Pathway: pentose phosphate pathway (carbohydrate degradation) in Citrobacter koseri (strain ATCC BAA-895 / CDC 4225-83 / SGSC4696).
